Rilpl1: innate immunity interactions
Curated in InnateDB. Organism: Mus musculus.

- Stat4 interacts with Rilpl1 (transcriptional regulation; Rilpl1 dna). chromatin immunoprecipitation array, CD4-positive helper T cell, PMID 19710469